# FruR regulon

Organism: Moritella sp. PE36
Source: RegPrecise 3
Regulator type: Transcription factor
Regulation mode: repressor
Size: 3 genes in 2 operons
Method: comparative genomics reconstruction; positions are relative to the first gene's start codon

Regulated operons:
Operon fruR
  Sites: GCTGAATCGTTTCAGC at -181 (score 5.6); GCTGAAACCTTTCAGC at -112 (score 5)
  fruR (PE36_02704): Fructose operon transcriptional regulator FruR, LacI family
Operon fruB-fruK
  Sites: GCTGAAAGGTTTCAGC at -200 (score 5.2); GCTGAAACGATTCAGC at -131 (score 5.5)
  fruB (PE36_02699): Fructose-specific phosphocarrier protein HPr (EC 2.7.1.69) / PTS system, fructose-specific IIA component (EC 2.7.1.69)
  fruK (PE36_02694): 1-phosphofructokinase (EC 2.7.1.56)

Biological process: Fructose utilization
Effector: Fructose-1-phosphate; Fructose-1,6-diphosphate
Regulator family: LacI
Regulator locus tag: PE36_02704
Regulog: FruR - Psychromonadaceae/Aeromonadales
